Morinamide (INN)
KEGG drug D07248

Properties
* Formula: C10H14N4O2
* Exact mass: 222.1117
* Mol weight: 222.24

Efficacy
* Antibacterial (tuberculostatic)

Interactions
* Drug interaction

Class
* Antibacterial
* DG01966  Antitubercular
* DG02009  Pyrazinamide derivative

Classification
* Anatomical Therapeutic Chemical (ATC) classification > J ANTIINFECTIVES FOR SYSTEMIC USE > J04 ANTIMYCOBACTERIALS > J04A DRUGS FOR TREATMENT OF TUBERCULOSIS > J04AK Other drugs for treatment of tuberculosis > J04AK04 Morinamide
* Drug groups > Antibacterial > DG01966  Antitubercular > DG02009  Pyrazinamide derivative
* Antimicrobials > Antibacterials > Bactericidal action > Pyrazinamide

Comment
* Pyrazinamide derivative
* ATC code: J04AK04

Cross-references
* CAS: 952-54-5
* PubChem: 51091586
* LigandBox: D07248
* J-GLOBAL: J8.649E
